Curated chemical-gene interactions, Comparative Toxicogenomics Database
Organism: Gallus gallus

Effects on cell and tissue processes:
- the compound results in decreased neuron projection extension, in Spinal Cord, Cells, Cultured (PMID 9497005)

Compound: Cytochalasin D (MeSH D015638)
